Organisms with evidence: Escherichia coli K-12 substr. MG1655, Saccharomyces cerevisiae
Source: MetaCyc

Steps:
1. ammonium + 2-oxoglutarate + NADPH + H+ <=> L-glutamate + H2O + NADP+ (EC 1.4.1.4)
   enzyme: glutamate dehydrogenase (NADP-dependent) [Halobacterium salinarum], encoded by gdhB (P29051); inhibited by succinate (competitive), hydroxylamine (competitive), NADP+ (competitive), L-glutamate (noncompetitive)
   enzyme: glutamate dehydrogenase 1 (NADP-dependent) [Saccharomyces cerevisiae], encoded by GDH1 (YOR375C)
   enzyme: L-glutamate:NADP+ oxidoreductase (deaminating) [Escherichia coli], encoded by gltB (b3212) + gltD (b3213); located in cytosol
   enzyme: glutamate dehydrogenase [Escherichia coli], encoded by gdhA (b1761); inhibited by D-glutamate (competitive), L-glutamine (competitive), L-homoserine (competitive); located in cytosol
   enzyme: glutamate dehydrogenase [Neurospora crassa], encoded by gdh (18F11.230); inhibited by N-ethylmaleimide, pyridoxal 5'-phosphate
   enzyme: glutamate dehydrogenase 2 (NADP-dependent) [Saccharomyces cerevisiae], encoded by GDH3 (YAL062W)

Genes (7): gdhB, GDH1, gltB, gltD, gdhA, gdh, GDH3

Pathway name: L-glutamate biosynthesis III

Identifier: GLUTSYNIII-PWY
Pathway class: L-glutamate Biosynthesis
Linked pathways: 2-oxoglutarate -> TCA cycle; L-glutamate -> L-glutamine biosynthesis I -> L-Ornithine Biosynthesis -> L-arginine Biosynthesis -> L-proline biosynthesis I (from L-glutamate)
Expected taxonomic range: Opisthokonta; Bacteria; Archaea
References: PMID 9287019, 2570348, 11562373, 8923741, 11807064, 2989290, 241744

Summary:
This Pathway in Bacteria:

Escherichia coli K-12 can synthesize glutamate from ammonia in two pathways. In addition, if complex sources of nitrogen are available, other pathways (see below) become active and take over glutamate synthesis.

The pathway shown here synthesizes L-glutamate directly from ammonia, 2-oxoglutarate, and NADPH. The other is a cyclic pathway, which consists of two steps and requires ATP, and is described at ammonia assimilation cycle III).

Unlike the cyclic pathway, the pathway shown here does not require ATP to drive the reaction. The Km for ammonia of this reaction is much higher than that of the ATP-driven cyclic pathway.

Expression of the two ammonia-to-glutamate pathways is regulated so that they operate under different environmental circumstances. The ATP-independent pathway functions when ammonia is abundant; the ATP-driven pathway functions when concentrations of ammonia are low. The ATP-independent pathway offers significant energy savings over the ATP-driven pathway, as the latter uses over 10 percent of the cell's total expenditure of ATP when it is active [PMID 11807064].

If complex sources of nitrogen are available, glutamate can be synthesized from arginine ( L-arginine degradation II (AST pathway)) or proline ( L-proline degradation) or from α-ketoglutarate by transamination of the amino group from arginine or aspartate.

The complexity of glutamate biosynthesis reflects the quantitatively central role that the amino acid plays in the metabolism of Escherichia coli. It is a major constituent of E. coli's proteins and because it is a major nitrogen donor for other biosyntheses, about 80% of the cell's nitrogen flows through glutamate when Escherichia coli is growing on a medium containing ammonia as the total source of nitrogen.

This Pathway in Yeast:

Like Escherichia coli K-12 yeast cells contain 2 pathways for the synthesis of glutamate. One of the pathways, shown here, is mediated by two isoforms of glutamate dehydrogenase, encoded by GDH1 and GDH3 [PMID 2989290, 9287019] (this pathway), while the second pathway is driven by the combined activities of glutamine synthetase and glutamate synthase, encoded by GLN1 and GLT1, respectively [PMID 2570348, 8923741] (see ammonia assimilation cycle III).

Studies of GDH1 and GDH3 regulation indicate that the cell uses these isoforms under different growth conditions [PMID 11562373]. Expression of GDH3 is induced by ethanol and repressed by glucose, whereas GDH1 expression is high in either carbon source. Gdh1p uses α-ketoglutarate at a higher rate than Gdh3p. Thus, under fermentative growth conditions, Gdh1p drives glutamate biosynthesis, whereas in nonfermentable or limiting carbon sources, Gdh3p is the key isoform involved in balancing distribution of α-ketoglutarate to glutamate biosynthesis and energy metabolism.
